# taxadiene synthase
EC 4.2.3.17
Class: Lyases > Carbon-oxygen lyases > Acting on phosphates
Systematic name: geranylgeranyl-diphosphate diphosphate-lyase (cyclizing; taxa-4,11-diene-forming)
Also called: geranylgeranyl-diphosphate diphosphate-lyase (cyclizing, taxadiene-forming)

Reaction:
- geranylgeranyl diphosphate = taxa-4,11-diene + diphosphate

Reactions in KEGG:
- Geranylgeranyl diphosphate <=> Taxa-4(5),11(12)-diene + Diphosphate (R06305)

Substrates:
- geranylgeranyl diphosphate

Products:
- taxa-4,11-diene; diphosphate

Pathways:
- Diterpenoid biosynthesis (map00904)
- Metabolic pathways (map01100)
- Biosynthesis of secondary metabolites (map01110)

Comment:
- This is the committed step in the biosynthesis of the diterpenoid antineoplastic drug Taxol (paclitaxel). The cyclization involves a 1,5-hydride shift.

Orthologs:
- taxadiene synthase (TDC1, K12921)

History:
- EC 4.2.3.17 created 2002

References:
- Koepp AE et al. Cyclization of geranylgeranyl diphosphate to taxa-4(5),11(12)-diene is the committed step of taxol biosynthesis in Pacific yew. J Biol Chem 270:8686-90 (1995) PMID:7721772
- Hezari M et al. Purification and characterization of taxa-4(5),11(12)-diene synthase from Pacific yew (Taxus brevifolia) that catalyzes the first committed step of taxol biosynthesis. Arch Biochem Biophys 322:437-44 (1995) PMID:7574719
- Lin X et al. Mechanism of taxadiene synthase, a diterpene cyclase that catalyzes the first step of taxol biosynthesis in Pacific yew. Biochemistry 35:2968-77 (1996) PMID:8608134
- Hezari M et al. Taxol production and taxadiene synthase activity in Taxus canadensis cell suspension cultures. Arch Biochem Biophys 337:185-90 (1997) PMID:9016812
- Williams DC et al. Intramolecular proton transfer in the cyclization of geranylgeranyl diphosphate to the taxadiene precursor of taxol catalyzed by recombinant taxadiene synthase. Chem Biol 7:969-77 (2000) PMID:11137819
